hexadecafluoro-nonanoic acid
Mus musculus, Comparative Toxicogenomics Database, MeSH C018959

Hexadecafluoro-nonanoic acid results in increased expression of mRNA:
- Il1b, Ppara, Pparg (PMID 18583369)

Hexadecafluoro-nonanoic acid results in decreased expression of protein:
- Ifng, Il4 (PMID 18583369)

Hexadecafluoro-nonanoic acid results in increased secretion of protein alternative form:
- Pomc (PMID 18583369)
